ISGF3 (IFN-Stimulated gene factor 3)
Signalling relations curated in SPIKE. Organism: Homo sapiens.

Complex with members: STAT1-STAT2, IRF9
Upstream: MED14 activates (+) ISGF3 by physical interaction, acting on STAT2 [Lau 2003, PMID 12509459]
Downstream: ISGF3 activates (+) NMI by transcription regulation
Downstream: ISGF3 activates (+) STAT2 by transcription regulation [Smieja 2008, PMID 18713791]
Downstream: ISGF3 activates (+) IFIT2 by transcription regulation [de Veer 1998, PMID 9828129]
Downstream: ISGF3 activates (+) IFIT1 by transcription regulation [de Veer 1998, PMID 9828129]
Downstream: ISGF3 activates (+) CFB by transcription regulation [Huang 2001, PMID 11745388]
Downstream: ISGF3 activates (+) IFIH1 by transcription regulation
Downstream: ISGF3 activates (+) ADAR by transcription regulation [Ward 2002, PMID 12396729]
Downstream: ISGF3 activates (+) EIF2AK2 by transcription regulation [Das 2006, PMID 16339759]
Downstream: ISGF3 activates (+) OAS by transcription regulation [Mashimo 2003, PMID 14559211] [Bottrel 1999, PMID 10103191]
Downstream: ISGF3 activates (+) ISG20 by transcription regulation. ISRE element is reported [Espert 2004, PMID 15064705]
Downstream: ISGF3 activates (+) MX2 by transcription regulation. ISRE element is reported [Asano 2003, PMID 12657472]
Downstream: ISGF3 activates (+) CCL3 by transcription regulation [Dai 2006, PMID 16628196]
Downstream: ISGF3 activates (+) IDO1 by transcription regulation [Sotero-Esteva 2000, PMID 10926204]
Downstream: ISGF3 activates (+) NOS2 by transcription regulation [Kleinert 1998, PMID 9776360]
Downstream: ISGF3 activates (+) IRF7 by transcription regulation [Decker 2005, PMID 16110316]
Downstream: ISGF3 activates (+) RSAD2 by transcription regulation [Severa 2006, PMID 16849320]
Downstream: ISGF3 activates (+) IRGM by transcription regulation [Shenoy 2007, PMID 18086378]